MNXR152702: acyl-CoA hydrolase

Reaction: CoA + 4-acetoxyphenol = 4-hydroxyphenylacetyl-CoA + H2O
Mass and charge balanced.
Compounds:
- CoA (MNXM727276; chebi:57287), C21H32N7O16P3S, charge -4, SMILES CC(C)(COP(=O)([O-])OP(=O)([O-])OC[C@H]1O[C@@H](N2C=NC3=C2N=CN=C3N)[C@H](O)[C@@H]1OP(=O)([O-])[O-])[C@@H](O)C(=O)NCCC(=O)NCCS
- 4-acetoxyphenol (MNXM735207; chebi:31128), C8H8O3, charge 0, SMILES CC(=O)OC1=CC=C(O)C=C1
- 4-hydroxyphenylacetyl-CoA (MNXM735077; chebi:189557), C29H38N7O18P3S, charge -4, SMILES CC(C)(COP(=O)([O-])OP(=O)([O-])OC[C@H]1O[C@@H](N2C=NC3=C2N=CN=C3N)[C@H](O)[C@@H]1OP(=O)([O-])[O-])[C@@H](O)C(=O)NCCC(=O)NCCSC(=O)CC1=CC=C(O)C=C1
- H2O (WATER; mnx:WATER), H2O, charge 0, SMILES [H]O[H]
EC numbers: 3.1.2; 3.1.2.20 (acyl-CoA hydrolase)

The same reaction in each source database:
- SABIO-RK 12803: H2O + 4-Hydroxyphenylacetyl-CoA = Coenzyme A + 4-Hydroxyphenylacetate
